PAC1receptor intracellular signaling
Mechanisms Mediating Pituitary Adenylate Cyclase-Activating Polypeptide Depolarization of Rat Sympathetic Neurons. Matthew M. Beaudet, et al. J Neurosci. 2000 Oct 1;20(19):7353-7361. PMC6772758, Fig. 4

Schematic representation of PAC1receptor intracellular signaling. PAC1 receptors are coupled to SCG sympathetic neurons adenylyl cyclase and PLC, resulting in diverse intracellular signaling responses. Second messenger pathway activators and inhibitors used to elucidate the signaling mechanisms underlying the PACAP-induced depolarization are indicated inboxes. The data suggested that PACAP-induced stimulation of IP3 production results in IP3 receptor activation; activated IP3 receptors may directly gate a nonselective cationic conductance, postulated to be a mammalian Trp family channel. PAC1R, PACAP-selective, PAC1 receptor; CTX, cholera toxin; FSK, forskolin; dBcAMP, dibutyryl cAMP; PTX, pertussis toxin; NEM,N-ethylmaleimide; BimI, bisindolylmaleimide I; PMA, phorbol myristate acetate;CPA, cyclopiazonic acid; XeD, xestospongin D; XeC, xestospongin C;IP3R, IP3 receptor;NSCC, nonselective cationic conductance;AC, adenylyl cyclase; PKA, protein kinase A; PLC, phospholipase C; DAG, diacylglycerol; PKC, protein kinase C.

Candidate Homo sapiens genes, from OCR of the figure and alias matching: PRKCD, PRKCG, PRKCI, PRKCE, PRKCZ, PRKCH, PLCB1, PLCE1, PLCB2, PLCD3, PRKCB, PLCD1, PLCG1, PLCG2, PLCD4, PLCZ1, PRKCQ, ADCY9, ADCY1, ADCY2, ADCY3, ADCY5, PLCB3, PLCB4, ADCY4, ADCY10, BCL2L11, CPA1, ADCYAP1R1, PRKACA, PRKACB, PRKACG, PRKAR1A, PRKAR1B, PRKAR2A, PRKAR2B, PRKD3, PRKCA, ADCY8, ADCY6, ADCY7
